Pathway figure: ER is a membranous network structure in eukaryotic cells, divided into the RER and the SER
Paper: Parkinson’s Disease: The Neurodegenerative Enigma Under the “Undercurrent” of Endoplasmic Reticulum Stress. Xiangrui Kong, et al. Int J Mol Sci. 2025 Apr;26(7). PMC11989508, F1
Candidate Homo sapiens genes, from OCR of the figure and alias matching: ATF6, EIF2A, ATF4, 107966124

Caption: The ER is a membranous network structure in eukaryotic cells, divided into the RER and the SER. The RER, studded with ribosomes, is responsible for the synthesis and modification of secretory proteins (e.g., glycosylation) and is highly developed in cells with active secretory functions. The SER lacks ribosomes and performs diverse roles, including steroid hormone synthesis (e.g., in adrenal cells), detoxification (e.g., in liver cells), calcium ion storage (e.g., in the sarcoplasmic reticulum regulating muscle contraction), and membrane lipid synthesis. The ER also participates in cellular signaling through calcium homeostasis regulation. When ER homeostasis is disrupted (e.g., due to hypoxia, misfolded protein accumulation, or calcium imbalance), ERS is triggered, prompting the cell to activate the UPR via three core pathways: (1) the IRE1 pathway, upon activation, cleaves XBP-1 mRNA to generate the transcription factor XBP-1, which upregulates chaperones (e.g., BiP) to enhance the protein-folding capacity; prolonged stress activates the JNK pathway to promote apoptosis; (2) the PERK pathway phosphorylates eIF2α to inhibit global protein synthesis while inducing ATF4 expression to activate stress adaptation genes (e.g., antioxidant genes); chronic activation upregulates the pro-apoptotic factor CHOP; (3) the ATF6 pathway is transported to the Golgi apparatus, where it is cleaved to release its active fragment, which enters the nucleus to activate ER function-related genes. These pathways synergistically reduce the unfolded protein burden and restore homeostasis. If stress persists and remains unresolved, the UPR shifts toward apoptosis. (“p” represents phosphorylation)
